A KEGG ortholog group

Functional classification
- KEGG Orthology (KO) > Brite Hierarchies > Protein families: signaling and cellular processes > G protein-coupled receptors
- G protein-coupled receptors > Rhodopsin family > Peptide > Gonadotropin-releasing hormone (GnRH)

This ortholog is adipokinetic hormone receptor.
KEGG ortholog K28251
Symbol: AkhR

Genes in model organisms
- Drosophila melanogaster (fruit fly): AkhR

Cross-references
- GO: 0008188 0097003 0097004

References
- Park Y et al. Identification of G protein-coupled receptors for Drosophila PRXamide peptides, CCAP, corazonin, and AKH supports a theory of ligand-receptor coevolution. Proc Natl Acad Sci U S A 99:11423-8 (2002) PMID:12177421
- Staubli F et al. Molecular identification of the insect adipokinetic hormone receptors. Proc Natl Acad Sci U S A 99:3446-51 (2002) PMID:11904407
